tRNA(Gly) (cpd11913) in ModelSEED biochemistry

formula C10H12N5O3R, charge 0, mass 251.0

Synonyms: tRNA-Gly; trnG

KEGG C01642; BiGG trnagly

Formed in:
- Undecaprenyl-diphospho-N-acetylmuramoyl-(N-acetylglucosamine)-L-alanyl-D-glutaminyl-L-lysyl-D-alanyl-D-alanine + 5 Glycyl-tRNA(Gly) <=> 5 H+ + Undecaprenyl-diphospho-N-acetylmuramoyl-(N-acetylglucosamine)-L- alanyl-D-glutaminyl-L-lysyl-(glycyl)5-D-alanyl-D-alanine + 5 tRNA(Gly) (rxn06836, EC 2.3.2.10)
- Undecaprenyl-diphospho-N-acetylmuramoyl-(N-acetylglucosamine)-L-alanyl-D-isoglutaminyl-L-lysyl-D-alanyl-D-alanine + 5 Glycyl-tRNA(Gly) <=> 5 H+ + Undecaprenyl-diphospho-N-acetylmuramoyl-(N-acetylglucosamine)-L- alanyl-D-isoglutaminyl-L-lysyl-(glycyl)5-D-alanyl-D-alanine + 5 tRNA(Gly) (rxn06837, EC 2.3.2.10)
- Undecaprenyl-diphospho-N-acetylmuramoyl-(N-acetylglucosamine)-L-alanyl-D-glutaminyl-meso-2,6-diaminopimeloyl-D-alanyl-D-alanine + 5 Glycyl-tRNA(Gly) <=> 5 H+ + Undecaprenyl-diphospho-N-acetylmuramoyl-(N-acetylglucosamine)-L- alanyl-D-glutaminyl-meso-2,6-diaminopimeloyl-(glycyl)5-D-alanyl-D- alanine + 5 tRNA(Gly) (rxn06838, EC 2.3.2.10)
- 4.2 ATP + 0.05 L-Lysyl-tRNA + 0.13 L-Alanyl-tRNA + 0.07 L-Leucyl-tRNA + 0.03 L-Arginyl-tRNA + 0.04 Gln-tRNA(Gln) + 0.2 Glycyl-tRNA(Gly) + 0.02 L-Methionyl-tRNA + 0.04 L-Seryl-tRNA(Ser) + 0.08 L-Valyl-tRNA(Val) + 0.04 L-Prolyl-tRNA(Pro) + 0.02 L-Tyrosyl-tRNA(Tyr) + 0.04 L-Aspartyl-tRNA(Asp) + 0.04 L-Glutamyl-tRNA-Glu + 0.01 L-Histidyl-tRNA(His) + 0.05 L-Threonyl-tRNA(Thr) + 0.02 L-Cysteinyl-tRNA(Cys) + 0.05 L-Isoleucyl-tRNA(Ile) + 0.04 Asn-tRNA(Asn) + 0.02 L-Phenylalanyl-tRNA(Phe) + 0.01 L-Tryptophanyl-tRNA(Trp) <=> 4.2 ADP + 4.2 Phosphate + 0.0988 Protein + 0.02 tRNA(Tyr) + 0.13 tRNA(Ala) + 0.03 tRNA(Arg) + 0.04 tRNA(Asn) + 0.04 tRNA(Asp) + 0.02 tRNA(Cys) + 0.04 tRNA(Gln) + 0.04 tRNA-Glu + 0.2 tRNA(Gly) + 0.01 tRNA(His) + 0.05 tRNA(Ile) + 0.07 tRNA(Leu) + 0.05 tRNA(Lys) + 0.02 tRNA(Met) + 0.02 tRNA(Phe) + 0.04 tRNA(Pro) + 0.04 tRNA(Ser) + 0.05 tRNA(Thr) + 0.01 tRNA(Trp) + 0.08 tRNA(Val) (rxn12192)
- 19974 H2O + 19944 GTP + 1083 L-Alanyl-tRNA + 777 L-Leucyl-tRNA + 449 L-Arginyl-tRNA + 524 Gln-tRNA(Gln) + 934 Glycyl-tRNA(Gly) + 257 L-Methionyl-tRNA + 598 L-Seryl-tRNA(Ser) + 596 L-Valyl-tRNA(Val) + 436 L-Prolyl-tRNA(Pro) + 253 L-Tyrosyl-tRNA(Tyr) + 660 L-Aspartyl-tRNA(Asp) + 612 L-Glutamyl-tRNA-Glu + 177 L-Histidyl-tRNA(His) + 566 L-Threonyl-tRNA(Thr) + 107 L-Cysteinyl-tRNA(Cys) + 506 L-Isoleucyl-tRNA(Ile) + 507 Asn-tRNA(Asn) + 330 L-Phenylalanyl-tRNA(Phe) + 125 L-Tryptophanyl-tRNA(Trp) + 505 L-Lysine-tRNA (Lys) <=> 19944 Phosphate + 19944 GDP + 28346 H+ + 253 tRNA(Tyr) + 1083 tRNA(Ala) + 449 tRNA(Arg) + 507 tRNA(Asn) + 660 tRNA(Asp) + 107 tRNA(Cys) + 524 tRNA(Gln) + 612 tRNA-Glu + 934 tRNA(Gly) + 177 tRNA(His) + 506 tRNA(Ile) + 777 tRNA(Leu) + 505 tRNA(Lys) + 257 tRNA(Met) + 330 tRNA(Phe) + 436 tRNA(Pro) + 598 tRNA(Ser) + 566 tRNA(Thr) + 125 tRNA(Trp) + 596 tRNA(Val) + protein for shewanella MR-1 (aerobic growth) (rxn13742)
- 2 Glycyl-tRNA(Gly) + Und-PP-MurNAc-(GlcNAc)-L-Ala-D-isoglutaminyl-L-Lys-(Gly)-D-Ala-D-Ala <=> 2 H+ + 2 tRNA(Gly) + Und-PP-MurNAc-(GlcNAc)-L-Ala-D-isoglutaminyl-L-Lys-(Gly)3-D-Ala-D-Ala (rxn14147, EC 2.3.2.17)
- 2 Glycyl-tRNA(Gly) + Und-PP-MurNAc-(GlcNAc)-L-Ala-D-isoglutaminyl-L-Lys-(Gly)3-D-Ala-D-Ala <=> 2 H+ + Undecaprenyl-diphospho-N-acetylmuramoyl-(N-acetylglucosamine)-L- alanyl-D-isoglutaminyl-L-lysyl-(glycyl)5-D-alanyl-D-alanine + 2 tRNA(Gly) (rxn14198, EC 2.3.2.18)
- Undecaprenyl-diphospho-N-acetylmuramoyl-(N-acetylglucosamine)-L-alanyl-D-isoglutaminyl-L-lysyl-D-alanyl-D-alanine + Glycyl-tRNA(Gly) <=> H+ + tRNA(Gly) + Und-PP-MurNAc-(GlcNAc)-L-Ala-D-isoglutaminyl-L-Lys-(Gly)-D-Ala-D-Ala (rxn14297, EC 2.3.2.16)
- Glycyl-tRNA(Gly) <=> tRNA(Gly) + Glycine_biomass (rxn31116)
- Glycyl-tRNA(Gly) <=> tRNA(Gly) + C00037_biomass (rxn31645)
Consumed in:
- ATP + Glycine + tRNA(Gly) <=> PPi + AMP + H+ + Glycyl-tRNA(Gly) (rxn06438, EC 6.1.1.14)
- ATP + tRNA(Gly) + L-glycine <=> PPi + AMP + Glycyl-tRNA(Gly) (rxn11122)